Reaction: H+ + 2n NADPH + n Malonyl-CoA + Propanoyl-CoA <-> 2n NADP+ + n+1 Coenzyme A + n CO2 + Long-chain fatty acid (SABIO-RK)